MNXR144438: UDP-N-acetylmuramate dehydrogenase

Reaction: UDP-N-acetyl-alpha-D-muramate + alpha-NADP(3-) = alpha-NADPH + UDP-N-acetyl-3-O-(1-carboxyvinyl)-alpha-D-glucosamine
Not balanced or not checked.
EC numbers: 1.3.1.98 (UDP-N-acetylmuramate dehydrogenase)

The same reaction in each source database:
- SABIO-RK 6772: H+ + UDP-N-acetyl-3-(1-carboxyvinyl)-D-glucosamine + alpha-NADPH = UDP-N-acetylmuramate + alpha-NADP+
